Organisms with evidence: Arabidopsis thaliana
Source: PlantCyc 17.0

Reaction steps:
1. 4-coumarate + coenzyme A + ATP => (E)-4-coumaroyl-CoA + AMP + pyrophosphate (EC 6.2.1.12)
   enzyme: 4-coumarate coenzyme A ligase [Lithospermum erythrorhizon], encoded by LE4CL-1; activated by Mg2+ (allosteric); evidence: PMID 8564301, 12232327. Note: 4-coumarate coenzyme A ligase (4CL) is the first enzyme involved in the conversion of 4-coumarate to 4-hydroxybenzoate, an important intermediate in the biosynthesis of quinones, general phenylpropanoid biosynthesis, and lignin biosynthesis. Two near full-length cDNAs (LE4CL-1, LE4CL-2), which encode 4-coumarate coenzyme A ligase (4CL), were cloned from a library of Lithospermum erythrorhizon. Genomic southern blot experiments suggested that there are probably three copies of LE4CL-1, whose transcription level was higher than that of LE4CL-2, in the Lithospermum erythrorhizon genome. The enzyme activity was demonstrated in cell free extracts, and was dependent on ATP, Mg2+, and coenzyme A.
   enzyme: 4-coumarate coenzyme A ligase [Arabidopsis thaliana], encoded by 4CL5 (AT3G21230)
   enzyme: 4-Coumarate:coenzyme A ligase [Sorghum bicolor], encoded by Sb04g005210.1; evidence: PMID 22313236. Note: 4-coumarate:CoA ligase (4CL) catalyzes the formation of 4-coumaroyl CoA, a precursor of monolignols. Phylogenetic analysis of the sorghum genome revealed 24 4CL(-like) proteins, five of which cluster with bona fide 4CLs from other species. Using a map-based cloning approach and analysis of two independent mutant alleles, the sorghum brown midrib2 (bmr2) locus was shown to encode 4CL. In vitro enzyme assays indicated that its preferred substrate is 4-coumarate. Missense mutations in the two bmr2 alleles result in loss of 4CL activity, probably as a result of improper folding as indicated by molecular modeling. Bmr2 is the most highly expressed 4CL in sorghum stems, leaves and roots, both at the seedling stage and in pre-flowering plants, but the products of several paralogs also display 4CL activity and compensate for some of the lost activity. The contribution of the paralogs varies between developmental stages and tissues. Gene expression assays indicated that Bmr2 is under auto-regulatory control, as reduced 4CL activity results in over-expression of the defective gene. Several 4CL paralogs are also up-regulated in response to the mutation.
   enzyme: 4-coumarate--CoA ligase [Oryza sativa], encoded by LOC_Os02g08100.1 (LOC_Os02g08100); evidence: PMID 21807887. Note: 4-Coumarate:coenzyme A ligase (4CL; EC 6.2.1.12) is a key enzyme in the phenylpropanoid metabolic pathways for monolignol and flavonoid biosynthesis. Its function is not completely understood in monocotyledons, which display a different monolignol composition and phenylpropanoid profile. In this study, five members of the 4CL gene family in the rice (Oryza sativa) genome were cloned and analyzed. Suppression of the expression of one of them, Os4CL3, resulted in significant lignin reduction, shorter plant growth, and other morphological changes. The 4CL-suppressed transgenics also displayed decreased panicle fertility, which may be attributed to abnormal anther development as a result of disrupted lignin synthesis. This study demonstrates that the rice 4CLs exhibit different in vitro catalytic properties from those in dicots and that 4CL-mediated metabolism in vivo may play important roles in regulating a broad range of biological events over the course of rice growth and development.
   enzyme: 4-coumarate--CoA ligase [Petroselinum crispum], encoded by 4CL2; evidence: PMID 921295, 3169018, 23644174. Note: There are two 4-coumarate:CoA ligase (4CL) isoenzymes in parsley (Petroselinum crispum, enoded by the 4CL1 and 4CL2 genes. The enzymes are specific for cinnamate and its ring-substituted derivatives. Similar activity has been observed with 4-coumarate and ferulate. The enzymes activity increases greatly upon irradiation of the cells. Near full-length cDNAs corresponding to the two genes have been sequenced and their primary structures were deduced. In order to purify the enzymes, RNA isolated from elicitor-treated cells was translated in vitro, and the products were immunoprecipitated with 4CL-specific antiserum and separated by two-dimensional polyacrylamide-gel electrophoresis. The two isoenzymes, which are nearly identical in their primary structures, are indistinguishable with regard to substrate specificity. The 4CL2 gene has been cloned and expressed in Escherichia coli for multiple projects aimed at the recombinant production of flavonoids [PMID 17468269, 23644174].
   enzyme: 4-coumarate:coenzyme A ligase [Pinus massoniana], encoded by 4CL1. Note: The coumarate:coenzyme A ligase 1 gene, isolated from Pinus massoniana Lamb (Pm4CL1), was functionally characterized using transgenic tobacco (Nicotiana tabacum L.) as a model plant. Results revealed that 4CL1 enzyme activity and lignin content in most antisense Pm4CL1 transgenic tobacco lines were decreased as compared to wild-type. In contrast, in the sense Pm4CL1 transgenic tobacco lines, average 4CL1 enzyme activity and lignin content were increased. These results support the participation of Pm4CL1 in lignin biosynthesis in P. massoniana.
   enzyme: 4-coumarate-CoA ligase [Arabidopsis thaliana], encoded by 4CL1 (AT1G51680), 4CL2 (AT3G21240), 4CL3 (AT1G65060); evidence: PMID 10417722. Note: 4-coumarate coenzyme A ligase is encoded by a gene family of three members, 4CL1, 4CL2 and 4CL3. The 4CL1, 4CL2 and 4CL3 proteins were expressed in E. coli where they were shown to have different substrate specificities. 4CL1 has higher substrate specificity for 4-coumarate and caffeate than ferulate. 4CL2 has higher specificity for caffeate than coumarate, and ferulate is not a substrate of 4CL2. 4CL3 has higher specificity for 4-coumarate than caffeate and ferulate. All three proteins are also able to convert cinnamate, albeit with low efficiency, and none would convert sinapate.
   enzyme: 4-coumarate coenzyme A ligase [Arabidopsis thaliana], encoded by 4CL1 (AT1G51680); evidence: PMID 10417722. Note: 4-coumarate coenzyme A ligase is encoded by a gene family of three members, 4CL1, 4CL2 and 4CL3. The 4CL1, 4CL2 and 4CL3 proteins were expressed in E. coli where they were shown to have different substrate specificities. 4CL1 has higher substrate specificity for 4-coumarate and caffeate than ferulate. 4CL2 has higher specificity for caffeate than coumarate, and ferulate is not a substrate of 4CL2. 4CL3 has higher specificity for 4-coumarate than caffeate and ferulate. All three proteins are also able to convert cinnamate, albeit with low efficiency, and none would convert sinapate.
   enzyme: 4-Coumarate:coenzyme A ligase [Panicum virgatum], encoded by Pavirv00037939m; evidence: PMID 21790609. Note: 4-Coumarate:coenzyme A ligase (4CL) is one of the key enzymes involved in the monolignol biosynthethic pathway. Two homologous 4CL genes, Pv4CL1 and Pv4CL2, were identified in switchgrass (Panicum virgatum) through phylogenetic analysis. Gene expression patterns and enzymatic activity assays suggested that Pv4CL1 is involved in monolignol biosynthesis. Stable transgenic plants were obtained with Pv4CL1 down-regulated. RNA interference of Pv4CL1 reduced extractable 4CL activity by 80%, leading to a reduction in lignin content with decreased guaiacyl unit composition. Altered lignification patterns in the stems of RNAi transgenic plants were observed with phloroglucinol-HCl staining. The transgenic plants also had uncompromised biomass yields. The results supports that Pv4CL1, but not Pv4CL2, is the key 4CL isozyme involved in lignin biosynthesis.
   enzyme: 4-coumarate coenzyme A ligase [Lithospermum erythrorhizon], gene not recorded
   enzyme: 4-coumarate:CoA ligase [Hypericum calycinum], encoded by CNL; activated by K+, Mg2+; located in peroxisome; evidence: PMID 22992510. Note: CNL has cinnamate:CoA ligase activity based on in vitro assays. Though CNL can act on a number of substrates, the level of activity is substantially reduced when compounds other than trans-cinnamate are used in the assay. For example, CoA ligase activity is drops by almost 80% when 4-coumarate is used as the substrate. Transcripts of CNL are up-regulated following treatment with a yeast elicitor and prior to production of the hyperxanthone E phytoalexin suggesting that this enzyme helps to shunt trans-cinnamate towards benzenoid compound biosynthesis, such as hyperxanthone E biosynthesis, and away from phenylpropanoid biosynthesis. The activity of this enzyme depends on Mg2+ and K+. Optimal concentrations for these cations are 2.5 and 100 mM, respectively.
   enzyme: 4-coumarate:CoA ligase [Petunia x hybrida], encoded by CNL; located in peroxisome; evidence: PMID 22649270, 22771854. Note: CNL (CiNnamate:CoA Ligase),also known as AAE (Acyl Activating Enzyme), is believed to perform the first committed step in a benzenoid biosynthetic route in Petunia x hybrida [PMID 22771854, 22649270]. Recombinant His-tagged CNL affinity-purified from E.coli showed activity with 4-coumarate, trans-caffeate, and trans-cinnamate in vitro. But, it had the highest affinity for and highest catalytic activity with trans-cinnamate suggesting that this is the preferred endogenous substrate for this enzyme. CNL/AAE did not show any activity with ferulic acid, benzoic acid, or short, medium, or long-chain fatty acids. Its cinnamate:CoA ligase activity was further supported through experiments performed using a chemically refolded recombinant preparation of CNL derived from a cDNA that gives rise to a shorter protein. Several additional types of evidence support the identity of CNL/AAE as a trans-cinnamate:CoA ligase. First, changes in AAE transcripts levels seem to match those observed for other enzymes participating in the floral volatile benzenoid/phenylpropanoid biosynthetic pathway and CNL/AAE transcripts are similarly expressed at a notably higher level in petal limb tissue. Second, RNAi-based analyses reveal that knocking down CNL/AAE transcript levels compromise the ability of the plants to produce benzenoid compounds downstream of benzoyl-CoA such as phenylethylbenzoate and benzylbenzoate. Finally, CNL/AAE localizes to the peroxisome consistent with the localization of another enzyme in this pathway [PMID 22649270, 22771854, 19659733].
2. shikimate + (E)-4-coumaroyl-CoA => trans-5-O-(4-coumaroyl)shikimate + coenzyme A (EC 2.3.1.133)
   enzyme: hydroxycinnamoyl-CoA shikimate/quinate hydroxycinnamoyl transferase [Coffea canephora], encoded by HCT. Note: A cDNA clone was isolated from c.caenophora tissues and the cDNA was recombinantly expressed in E.coli and the protein was shown to be a functional enzyme that catalyzes caffeoyl-CoA and quinic acid or shikimic acid. coffee HCT sequence exhibits 86.9 and 78.3% identity with the tobacco and A. thaliana HCT sequences respectively and also demonstrates that the coffee HCT protein sequence has two conserved sequences, HXXXD and DFGWG, previously identified as key regions in plant acyltransferases
   enzyme: shikimate O-hydroxycinnamoyl transferase [Trifolium pratense], encoded by HCT1b; evidence: PMID 19525325. Note: A cDNA clone was isolated from red clover and the cDNA encoded a protein that shared identity with hydroxycinnamoyl transferases. The cDNA was recombinantly expressed in E.coli and functionally characterized. The enzyme catalyzes the transfers caffeoyl or p-coumaroyl moieties from a coenzyme A-thiolester to shikimate but not malate
   enzyme: hydroxycinnamoyl-CoA: shikimate/quinate hydroxycinnamoyltransferase [Arabidopsis thaliana], encoded by AT5G48930
   enzyme: shikimate O-hydroxycinnamoyltransferase [Trifolium pratense], encoded by HCT1a; evidence: PMID 19525325. Note: A cDNA clone was isolated from red clover and the cDNA encoded a protein that shared identity with hydroxycinnamoyl transferases. The cDNA was recombinantly expressed in E.coli and functionally characterized. The enzyme catalyzes the transfers caffeoyl or p-coumaroyl moieties from a coenzyme A-thiolester to shikimate but not malate.
   enzyme: hydroxycinnamoyl-CoA: shikimate/quinate hydroxycinnamoyltransferase [Nicotiana tabacum], encoded by HCT; evidence: PMID 12381722. Note: The enzyme catalyzing the formation of both p-coumaroyl/caffeoyl shikimate and quinate esters, i.e. hydroxycinnamoyl-Coenzyme A shikimate/quinate hydroxylcinnamoyl-transferase (HCT) was partially purified from stems of tobacco and recombinant expressed in E. coli. HCT also was able to catalyze the reverse reaction (thioesterase reaction), i.e. the formation of caffeoyl-CoA and p-coumaroyl-CoA from the corresponding hydroxycinnamoylesters indicating that the enzyme is involved both in upstream and downstream reactions relative from the 3'-hydroxylation of those esters.
3. trans-5-O-(4-coumaroyl)shikimate + a reduced [NADPH-hemoprotein reductase] + dioxygen => 5-O-caffeoylshikimate + an oxidized [NADPH-hemoprotein reductase] + H2O (EC 1.14.14.96)
   enzyme: 5-O-(4-coumaroyl)-D-quinate/shikimate 3'-hydroxylase [Daucus carota], gene not recorded; evidence: PMID 2821918. Note: Cell suspension cultures catalyze the formation of trans-5-O-caffeoyl-D-quinate (chlorogenate) from trans-5-O-(4-coumaroyl)-D-quinate. trans-5-O-(4-Coumaroyl)shikimate is converted to about the same extent to trans-5-O-caffeoylshikimate. The reaction is strictly dependent on molecular oxygen and on NADPH as reducing cofactor. Competition experiments as well as induction and inhibition phenomena indicate that there is only one enzyme species which is responsibl for the hydroxylation of the 5-O-(4-coumaric) esters of both D-quinate and shikimate. The activity of this enzyme is greatly increased by in vivo irradiation of the cells with blue/uv light.
   enzyme: p-coumaroyl-CoA 3'-hydroxylase, encoded by POPTR_0006s03180.1; evidence: PMID 18316744, 22160716. Note: Please note that this protein was characterized from the hybrid Populus alba x Populus grandidentata (Taxonomy ID: 228933). p-Coumaroyl-CoA 3-hydroxylase (C3H) is a cytochrome P450-dependent monooxygenase that catalyzes the 3'-hydroxylation of p-coumaroyl shikimate and p-coumaroyl quinate. RNA interference mediated suppression of C3H expression leaded to a significant decrease in total lignin content and shift in lignin monomer composition, favoring the generation of p-hydroxyphenyl units at the expense of guaiacyl units while the proportion of syringyl moieties remained constant. Suppression of C3H also resulted in the accumulation of substantial pools of 1-O-p-coumaroyl-beta-d-glucoside and other phenylpropanoid glycosides, and p-coumaroyl shikimate. These results support the involvement of C3H in the lignin biosynthetic pathway, in particular of C3H3. In addition, Chen et al. showed that C3H3 forms membrane protein complexes with C4H1 and C4H2, and that these proteins were related to the convertion of p-coumaric acid to caffeic acid and p-coumaroyl shikimic acid to caffeoyl shikimic acid. Cinnamic acid 4-hydroxylation was also mediated by the same protein complexes. These results indicated that these membrane protein complexes are involved in monolignol biosynthesis.
   enzyme: p-coumaroyl shikimate/quinate 3'-hydroxylase [Arabidopsis thaliana], encoded by REF8 (AT2G40890); located in endoplasmic reticulum; evidence: PMID 11967091, 11967092, 11429408. Note: The enzyme activity towards substrate 4-coumarate is low. However, it very actively converts the shikimate and quinate esters of 4-coumarate.
   enzyme: p-coumaroyl ester 3'-hydroxylase [Coffea canephora], encoded by CYP98A36; evidence: PMID 17333503. Note: A cDNA clone was isolated from different tissues of C. caenophora plant. The cDNA was recombinantly expressed in yeast and the overexpressed protein in the presence of p-coumaroylshikimate as substrate formed caffeoylshikimate with lower efficiency than the gene; CYP98A35. It was also not able to form caffeoylquinate when incubated with the substrate p-coumaroylquinate, unlike CYP98A35 which did catalyze this reaction.
   enzyme: p-coumaroyl ester3'-hydroxylase [Coffea canephora], encoded by CYP98A35; evidence: PMID 17333503. Note: A cDNA clone was isolated from different tissues of C. caenophora plant. The cDNA was recombinantly expressed in yeast and the overexpressed protein in the presence of p-coumaroylshikimate as substrate formed caffeoylshikimate with higher efficiency than the second gene; CYP98A36. It was also able to form caffeoylquinate when incubated with the substrate p-coumaroylquinate, unlike CYP98A36 which did not catalyze this reaction.
4. 5-O-caffeoylshikimate => caffeate
   no enzyme is linked to this step in the database
5. caffeate => a demethylated methyl acceptor + 2-hydroxycaffeate
   no enzyme is linked to this step in the database
6. 2-hydroxycaffeate => esculetin
   no enzyme is linked to this step in the database
7. 4-coumarate => 2,4-dihydroxycinnamate
   no enzyme is linked to this step in the database
8. 2,4-dihydroxycinnamate => umbelliferone
   no enzyme is linked to this step in the database
9. umbelliferone => esculetin
   no enzyme is linked to this step in the database
10. esculetin => a demethylated methyl acceptor + scopoletin
   no enzyme is linked to this step in the database
   follows step 6
11. scopoletin => a demethylated methyl acceptor + scoparone
   no enzyme is linked to this step in the database
12. S-adenosyl-L-methionine + trans-caffeate => H+ + ferulate + S-adenosyl-L-homocysteine (EC 2.1.1.68)
   enzyme: caffeate 3-O-methyltransferase [Mesembryanthemum crystallinum], encoded by G-27147; activated by Co2+, Mg2+, Ca2+, Zn2+; inhibited by Cu2+; evidence: PMID 12941960, 18342334. Note: The cDNA encoding for a cation (Mg2+) dependent phenylpropanoid and flavonoid O-methyltransferase (PFOMT) was identified by screening a cDNA library generated from irradiated leaves of Mesembryanthemum crystallinum using the caffeoyl-CoA OMT (CCoAOMT) from Stellaria longipes as probe. The gene was recombinant expressed in E. coli, partially purified and catalytic properties of the enzyme determined. Both partially purified native PFOMT and partially purified heterologous PFOMT were functional characterized and confirmed the promiscuous nature of the enzyme(s) with regard to substrate specificity which distinguishes PFOMT from the other members of the more substrate specific class I OMT's. It could be demonstrated that the recombinant PFOMT catalyzed single as well as dual O-methylation(s) with alternating regio-specificity in dependence on the substrates. However, PFOMT catalyzed O-methylation was restricted to the meta-position of aromatic vicinal dihydroxy groups. PFOMT catalyzed the single O-methylation of the flavonoid quercetin to yield isorhamnetin as well as the phenylpropanoids trans-caffeate, 1-O-caffeoyl-β-D-glucose and caffeoyl-CoA to form ferulate, 1-O-feruloyl-β-D-glucose and feruloyl-CoA, respectively. Especially the O-methylation of 1-O-caffeoyl-β-D-glucose is very unique and had not yet been reported. Furthermore, PFOMT catalyzed dual sequential O-methylations of the flavonoids quercetagetin, myricetin and gossypetin generating quercetagetin 3',6-dimethyl ether, syringetin and gossypetin 3',8-dimethyl ether via corresponding monomethylated intermediates which is also a unique feature of the PFOMT compared to other class I OMT's. The PFOMT has been suggested to form a subclade within the class I OMT's based on its broad substrate acceptance and phylogenetic analysis. Using site-directed mutagenesis, in silico docking experiments and crystalized PFOMT the reason behind the broad substrate range catalyzed by the dimeric PFOMT was found to lay in the structure of the N-terminus and a variable loop near the C-terminus. Only small changes in these two regions transformed the broad substrate specificity of the PFOMT into the narrow substrate specificity of a CCoAOMT.
   enzyme: caffeate O-methyltransferase [Fragaria x ananassa], encoded by G-10750; evidence: PMID 12083877, 12220266, 9684364, 16798852, 22474217. Note: A study of the metabolism of furaneol in detached ripening strawberry fruits demonstrated the incorporation of radioactively-labeled S-adenosyl-L-methionine (SAM) and furaneol into methoxyfuraneol, suggesting the activity of a methyltransferase enzyme [PMID 11368615]. An enzyme responsible for the activity was partially purified from Fragaria x ananassa. A native molecular mass of 80 kDa was determined by gel permeation chromatography, compatible with a homodimer consisting of two 40 kDa subunits, which is typical for plant O-methyltransferases. The enzyme did not require any cofactors. However, the partially-purified enzyme had a rather high Km for furaneol, of 5mM. In a subsequent study a cDNA clone encoding the enzyme was isolated from a cDNA library prepared from Fragaria x ananassa fruits at the pink-ripening stage. Northern analysis showed that the transcript accumulates only in ripening fruits and is absent in root, leaf, petiole and flower. Upon sequencing, it was found that the gene has been sequenced before in a study of ripening-related genes in strawberry. The protein was expressed in Escherichia coli as a GST-fusion protein and shown to function in the catalytic methylation of furaneol (enol form) (HDMF) to mesifurane (enol form) (DMMF), with a much lower Km of 450 μM that that observed for the partially-purified enzyme. It is assumed that the enzyme acts only on the enolic form of furaneol. Using the cauliflower mosaic virus to up- and down-regulate the enzyme, it was found that FaOMT is the sole enzyme involved in the methylation of HDMF, as the reduction of FaOMT mRNA lead to a near total absence of mesofurane production. In addition, the enzyme appears to participate in the formation of ferulate in the fruit. Further proof for the functional role of the enzyme in mesifurane biosynthesis was a strong correlation between expression of the gene and mesifurane content.
   enzyme: caffeate 3-O-methyltransferase [Populus trichocarpa], encoded by COMT1 (JGI-834247); evidence: PMID 18926792. Note: PtCOMT1 is a member of a family of S-adenosyl-L-methionine (AdoMet)-dependent enzymes known as caffeate/5-hydroxyferulate 3/5-O-methyltransferases. Recombinant PtCOMT1 catalyzed the production of ferulate from trans-caffeate in vitro and LC-MS analysis of the resulting products indicated that this 3-O-methylated product (ferulate) was predominant and that neither caffeic nor ferulic acid had been subjected to 4-O-methylation. In addition, although the protein sequence of PtCOMT1 has ~85% amino acid similarity with a (iso)eugenol 4-O-methyltransferase (IEMT) from Clarkia breweri, it has different in vitro substrate preferences and shows no activity with isoeugenol. It is important to note that at least one enzyme from this COMT family that showed significant activity on caffeate and 5-hydroxyferulate in vitro showed different substrate preferences in planta [PMID 10480380, 10692459]. There is a second close homolog of this enzyme in Populus trichocarpa, PtCOMT2, that shares the same substrate preferences.
   enzyme: trans-caffeate O-methyltransferase [Arabidopsis thaliana], encoded by AT4G26220; evidence: PMID 23416302, 23644174. Note: The CCoAOMT7 (AT4G26220) gene of Arabidopsis thaliana col belongs to a group of Mg2+-dependent low molecular weight (23–27 kDa) methyltransferases with a preference for caffeoyl coenzyme A esters known as CCoAOMTs. The gene was cloned and functionally expressed in Escherichia coli, and the recombinant protein was purified to homogeneity. The purified protein was able to methylate trans-caffeoyl-CoA as expected, but was much more active with luteolin (3-fold) and quercetin (2-fold). The enzyme was also active with the flavanone (2S)-eriodictyol (at half the activity with trans-caffeoyl-CoA). Rather unusally, the enzyme could methylate this substrate at either the 3' or 4' positions,forming homoeriodictyol and (2S)-hesperetin, respectively. The was used as part of an engineered pathway for the production of scopoletin. The recombinant E. coli strain was able to produce 6.6 mg/L scopoletin in 60 h when 1 mM trans-caffeate was fed, indicating that the enzyme is functional in vivo and can utilize the Escherichia coli endogenous S-adenosyl-L-methionine as the methyl donor.
   enzyme: caffeate o-methyltransferase [Arabidopsis thaliana], encoded by OMT1 (AT5G54160); evidence: PMID 10700397, 12777055. Note: This enzyme has been shown to act as a 3'-O-methyltransferase on a variety of substrates, based both on in vitro assays and mutant phenotypes. The substrates characterized to date are quercetin [PMID 10700397, 12777055], myricetin, and caffeic acid, 5-OH-ferulic acid, 5-OH-coniferaldehyde, and 5-OH-coniferyl alcohol. Another papers identifies the enzyme as a flavonol 3'-methyltransferase.
   enzyme: caffeate O-methyltransferase [Arabidopsis thaliana], encoded by OMT1 (AT5G54160); evidence: PMID 10700397, 12777055. Note: This enzyme has been shown to act as a 3'-O-methyltransferase on a variety of substrates, based both on in vitro assays and mutant phenotypes. The substrates characterized to date are quercetin [PMID 10700397, 12777055], myricetin, and caffeic acid, 5-OH-ferulic acid, 5-OH-coniferaldehyde, and 5-OH-coniferyl alcohol. Another papers identifies the enzyme as a flavonol 3'-methyltransferase.
   enzyme: caffeate 3-O-methyltransferase [Populus trichocarpa], encoded by COMT2 (JGI-824484); evidence: PMID 18926792. Note: PtCOMT2 is a member of a family of S-adenosyl-L-methionine (AdoMet)-dependent enzymes known as caffeate/5-hydroxyferulate 3/5-O-methyltransferases. Recombinant PtCOMT2 catalyzed the production of ferulate from trans-caffeate in vitro and LC-MS analysis of the resulting products indicated that this 3-O-methylated product (ferulate) was predominant and that neither caffeic nor ferulic acid had been subjected to 4-O-methylation. In addition, although the protein sequence of PtCOMT2 has ~83% amino acid similarity with a (iso)eugenol 4-O-methyltransferase (IEMT) from Clarkia breweri, it has different in vitro substrate preferences and shows no activity with isoeugenol. It is important to note that at least one enzyme from this COMT family that showed significant activity on caffeate and 5-hydroxyferulate in vitro showed different substrate preferences in planta [PMID 10480380, 10692459]. There is a second close homolog of this enzyme in Populus trichocarpa, PtCOMT1, that shares the same substrate preferences.
   follows step 4
13. ferulate => 2-hydroxyferulate
   no enzyme is linked to this step in the database
14. 2-hydroxyferulate => scopoletin
   no enzyme is linked to this step in the database
15. scopoletin => ayapin
   no enzyme is linked to this step in the database
   follows step 10
16. esculetin => a demethylated methyl acceptor + isoscopoletin
   no enzyme is linked to this step in the database
   follows step 6
17. umbelliferone => a demethylated methyl acceptor + herniarin
   no enzyme is linked to this step in the database
   follows step 8
18. herniarin => isoscopoletin
   no enzyme is linked to this step in the database
19. isoscopoletin => ayapin
   no enzyme is linked to this step in the database
   follows step 16
20. isoscopoletin => a demethylated methyl acceptor + scoparone
   no enzyme is linked to this step in the database
   follows step 18

Genes (23): LE4CL-1, 4CL5, Sb04g005210, LOC_Os02g08100.1, 4CL2, 4CL1, Pavirv00037939m, 4CL3, CNL, HCT, HCT1b, AT5G48930, HCT1a, POPTR_0006s03180, REF8, CYP98A36, CYP98A35, G-27147, G-10750, COMT1, AT4G26220, OMT1, COMT2

The pathway described above is: simplecoumarins biosynthesis

Identifier: PWY-5868
Pathway class: Coumarins Biosynthesis
Expected taxonomic range: Viridiplantae
References: PMID 9804693, 14609767, 15999537, 15471907, 15735609

Summary:
Coumarins (1,2-benzopyrones) are a large group of naturally occurring secondary metabolites ubiquitously present in higher plants. Over 1000 such compounds have already been described. Coumarins are endowed with diverse biological activities and used in various therapeutic fields such as treatment of multiple sclerosis [PMID 9804693], T cell lymphoma [PMID 14609767], multi drug resistant tumor [PMID 15999537], organ transplant [PMID 15471907] and in the treatment of nicotine addiction [PMID 15735609]. Coumarins are further sub classified in to four major groups namely 1. Simple Coumarins 2. Furano Coumarins 3. Pyranocoumarins 4. Phenyl Coumarins Simple Coumarins These are compounds wide spread in plants. Some of the common example of this category of Coumarins includes coumarin, umbelliferone, herniarin, scopoletin and esculetin.
